TRAF2-TRADD complex

Organism: Homo sapiens

Subunits
Tumor necrosis factor receptor type 1-associated DEATH domain protein (TRADD, UniProt Q15628). The nuclear form acts as a tumor suppressor by preventing ubiquitination and degradation of isoform p19ARF/ARF of CDKN2A by TRIP12: acts by interacting with TRIP12, leading to disrupt interaction between TRIP12 and isoform p19ARF/ARF of CDKN2A (By similarity). Adapter molecule for TNFRSF1A/TNFR1 that specifically associates with the cytoplasmic domain of activated TNFRSF1A/TNFR1 mediating its interaction with FADD. Overexpression of TRADD leads to two major TNF-induced responses, apoptosis and activation of NF-kappa-B.
TNF receptor-associated factor 2 (TRAF2, UniProt Q12933), EC 6.3.2.-. Regulates activation of NF-kappa-B and JNK and plays a central role in the regulation of cell survival and apoptosis. Required for normal antibody isotype switching from IgM to IgG. Has E3 ubiquitin-protein ligase activity and promotes 'Lys-63'-linked ubiquitination of target proteins, such as BIRC3, RIPK1 and TICAM1. Is an essential constituent of several E3 ubiquitin-protein ligase complexes, where it promotes the ubiquitination of target proteins by bringing them into contact with other E3 ubiquitin ligases. Regulates BIRC2 and BIRC3 protein levels by inhibiting their autoubiquitination and subsequent degradation; this does not depend on the TRAF2 RING-type zinc finger domain. Plays a role in mediating activation of NF-kappa-B by EIF2AK2/PKR. In complex with BIRC2 or BIRC3, promotes ubiquitination of IKBKE.